Text mining of the figure suggests these Homo sapiens genes: MYC, MIR22, PTEN

Caption: Figure 1. miR-22 directly targets PTEN and TET to promote tumorigenesis and metastasis. While miR-22 impacts cancer development through targeting of the PTEN tumor suppressor, miR-22 triggers EMT and metastasis and stem cell self-renewal via TET-mediated chromatin remodeling. miR-22 is activated by the PI3K/AKT pathway with a positive feedback loop. miR-22 is also one of the miRNAs that is regulated by the proto-oncogenic transcription factor, Myc.
Paper: miR-22 in tumorigenesis. Su Jung Song, et al. Cell Cycle. 2014 Jan 1;13(1):11-12. PMC3925720, F1
Pathway figure: miR-22 in tumorigenesis
